# FABP6, fatty acid binding protein 6, ileal (Homo sapiens)

Lipid-related gene in the LIPID MAPS Proteome Database (LMP002052). Gene ID 2172. UniProt P51161.

Synonyms: I-15P; I-BABP; I-BALB; I-BAP; ILBP; ILBP3; ILLBP
Alternate names: gastrotropin; GT; intestinal 15 kDa protein; ileal lipid-binding protein; illeal lipid-binding protein; ileal bile acid binding protein
Map Location: 5q33.3-q34
Summary: This gene encodes the ileal fatty acid binding protein. Fatty acid binding proteins are a family of small, highly conserved, cytoplasmic proteins that bind long-chain fatty acids and other hydrophobic ligands. FABP6 and FABP1 (the liver fatty acid binding protein) are also able to bind bile acids. It is thought that FABPs roles include fatty acid uptake, transport, and metabolism. Transcript variants generated by alternate transcription promoters and/or alternate splicing have been found for this gene. [provided by RefSeq, Jul 2008]
Function: Ileal protein which stimulates gastric acid and pepsinogen secretion. Seems to be able to bind to bile salts and bilirubins. Isoform 2 is essential for the survival of colon cancer cells to bile acid-induced apoptosis.
Induction: Isoform 1 is up-regulated by chenodeoxycholic acid (CDCA) via the FXR transcription pathway. Isoform 2 is up- regulated by NF-kappa-B and in all stages of colorectal adenocarcinoma. Isoform 1 is not up-regulated in all stages of colorectal adenocarcinoma.
Similarity: Belongs to the calycin superfamily. Fatty-acid binding protein (FABP) family.
Subcellular Location: Isoform 1: Cytoplasm.
Subcellular Location: Isoform 2: Cytoplasm. Note=Localized close to nucleus on the apical side of both normal and neoplastic cells.
Tissue Specificity: Isoform 2 is expressed in colorectal adenocarcinomas and their adjacent normal mucosa (at protein level). Isoform 1 is expressed in the jejunum, ileum, cecum and ascending colon intestine. Isoform 2 is expressed in the gallbladder, duodenum, jejunum, ileum, cecum, ascending, transverse and descending colon, sigmoid colon and rectum.
KEGG pathways: PPAR signaling pathway
Reactome pathways: Bile acid and bile salt metabolism; Recycling of bile acids and salts
GO function: lipid binding (TAS); transporter activity (IEA)
GO process: bile acid and bile salt transport (TAS); bile acid metabolic process (TAS); lipid metabolic process (NAS); negative regulation of cell proliferation (TAS); small molecule metabolic process (TAS)
GO component: cytoplasm (TAS); cytosol (TAS)
Domains: Calycin; Calycin-like; Cytosolic fatty-acid binding